One subsystem of iEC042_1314, a genome-scale metabolic model of Escherichia coli 042: 18 reactions and 4 genes.

1. Deoxyribose transport via diffusion extracellular to periplasm
   Deoxyribose [extracellular space] <-> Deoxyribose [periplasm]
   Genes: phoE [EC042_0302] or ompN [EC042_1523] or ompC [EC042_2456]

2. 3 Phospho D glycerate transport via diffusion extracellular to periplasm
   3-Phospho-D-glycerate [extracellular space] <-> 3-Phospho-D-glycerate [periplasm]
   Genes: phoE [EC042_0302] or ompN [EC042_1523] or ompC [EC042_2456]

3. Salmochelin SX via diffusion extracellular to periplasm
   Salmochelin-SX [extracellular space] <-> Salmochelin-SX [periplasm]
   Genes: phoE [EC042_0302] or ompN [EC042_1523] or ompC [EC042_2456]

4. Citrate transport via diffusion extracellular to periplasm
   Isocitrate [extracellular space] <-> Isocitrate [periplasm]
   Genes: phoE [EC042_0302] or ompN [EC042_1523] or ompC [EC042_2456]

5. Cisaconitat transport via diffusion extracellular to periplasm
   Cis-Aconitate [extracellular space] <-> Cis-Aconitate [periplasm]
   Genes: phoE [EC042_0302] or ompN [EC042_1523] or ompC [EC042_2456]

6. L cystine transport via diffusion extracellular to periplasm
   L Cystine [extracellular space] <-> L Cystine [periplasm]
   Genes: phoE [EC042_0302] or ompN [EC042_1523] or ompC [EC042_2456]

7. Aminoimidazole riboside transport via diffusion extracellular to periplasm
   Aminoimidazole-riboside [extracellular space] <-> Aminoimidazole-riboside [periplasm]
   Genes: phoE [EC042_0302] or ompN [EC042_1523] or ompC [EC042_2456]

8. Oxaloacetate transport via diffusion extracellular to periplasm, EC 5.3.2.2
   Oxaloacetate [extracellular space] <-> Oxaloacetate [periplasm]
   Genes: ompN [EC042_1523] or phoE [EC042_0302] or ompC [EC042_2456]

9. Tetrathionate transport via diffusion extracellular to periplasm
   Tetrathionate [extracellular space] <-> Tetrathionate [periplasm]
   Genes: phoE [EC042_0302] or ompN [EC042_1523] or ompC [EC042_2456]

10. D Tagatose transport via diffusion extracellular to periplasm
   D-Tagatose [extracellular space] <-> D-Tagatose [periplasm]
   Genes: phoE [EC042_0302] or ompN [EC042_1523] or ompC [EC042_2456]

11. Cellobiose transport transport via diffusion extracellular to periplasm
   Cellobiose [extracellular space] <-> Cellobiose [periplasm]
   Genes: phoE [EC042_0302] or ompF [EC042_1020] or ompN [EC042_1523] or ompC [EC042_2456]

12. Raffinose transport transport via diffusion extracellular to periplasm
   Raffinose [extracellular space] <-> Raffinose [periplasm]
   Genes: phoE [EC042_0302] or ompF [EC042_1020] or ompN [EC042_1523] or ompC [EC042_2456]

13. 3 hydroxyphenylacetic acid transport via diffusion extracellular to periplasm
   3 Hydroxyphenylacetic acid [extracellular space] <-> 3 Hydroxyphenylacetic acid [periplasm]
   Genes: phoE [EC042_0302] or ompF [EC042_1020] or ompN [EC042_1523] or ompC [EC042_2456]

14. AEP transport via diffusion extracellular to periplasm
   2-Aminoethylphosphonate [extracellular space] <-> 2-Aminoethylphosphonate [periplasm]
   Genes: phoE [EC042_0302] or ompN [EC042_1523] or ompC [EC042_2456]

15. D Glycerate 2 phosphate transport via diffusion extracellular to periplasm
   D-Glycerate 2-phosphate [extracellular space] <-> D-Glycerate 2-phosphate [periplasm]
   Genes: phoE [EC042_0302] or ompN [EC042_1523] or ompC [EC042_2456]

16. D Galactosamine transport transport via diffusion extracellular to periplasm
   D Galactosamine [extracellular space] <-> D Galactosamine [periplasm]
   Genes: phoE [EC042_0302] or ompF [EC042_1020] or ompN [EC042_1523] or ompC [EC042_2456]

17. Formamide transport via diffusion extracellular to periplasm
   Formamide [extracellular space] <-> Formamide [periplasm]
   Genes: phoE [EC042_0302] or ompN [EC042_1523] or ompC [EC042_2456]

18. Salicin transport transport via diffusion extracellular to periplasm
   Salicin [extracellular space] <-> Salicin [periplasm]
   Genes: phoE [EC042_0302] or ompF [EC042_1020] or ompN [EC042_1523] or ompC [EC042_2456]

Subsystem: Transport Outer Membrane Porin